MNXR202373: reaction in the MetaNetX namespace

Reaction: (S)-scoulerine + 2-oxoglutarate + O2 = formaldehyde + (S)-3-O-demethylscoulerine + CO2 + succinate
Mass and charge balanced.

The same reaction in each source database:
- Rhea 75959: (S)-scoulerine + 2-oxoglutarate + O2 = (S)-3-O-demethylscoulerine + formaldehyde + succinate + CO2
